fatty acid biosynthesis initiation (plant mitochondria) (MetaCyc pathway; reactions matched in BKMS-react)

1. malonyl-CoA + an [acyl-carrier protein] = CoA + a malonyl-[acyl-carrier protein]
   enzyme:  (EC 2.3.1); [acyl-carrier-protein] S-malonyltransferase (EC 2.3.1.39) [Homo sapiens MCAT, FASN; Mus musculus Mcat, Fasn; Saccharomyces cerevisiae S288C MCT1, FAS1; Escherichia coli K-12 fabD; Bacillus subtilis subsp. subtilis str. 168 fabD, pksC, pksE]; fatty-acid synthase system (EC 2.3.1.85) [Homo sapiens FASN; Mus musculus Fasn]; fatty-acyl-CoA synthase system (EC 2.3.1.86) [Saccharomyces cerevisiae S288C FAS1, FAS2]
   note: natural substrates
   ids: KEGG R01626; MetaCyc MALONYL-COA-ACP-TRANSACYL-RXN; SABIO-RK 1767; BRENDA BR44039
2. ATP + malonate + CoA = AMP + diphosphate + malonyl-CoA
   enzyme: dicarboxylate-CoA ligase (EC 6.2.1.23); malonate-CoA ligase (EC 6.2.1.76) [Homo sapiens ACSF3; Mus musculus Acsf3; Arabidopsis thaliana AAE13]
   note: natural substrates
   ids: KEGG R04157; MetaCyc DICARBOXYLATE--COA-LIGASE-RXN,RXN-12359; BRENDA BR53490
3. malonate + soluble [acyl-carrier protein] + ATP = malonyl-[acp] + AMP + diphosphate
   enzyme:  (EC 6.2.1)
   note: natural substrates, generic, protein
   ids: MetaCyc RXN-12360
4. malonyl-[acp] + H+ = acetoacetyl-[acp] + CO2 + soluble [acyl-carrier protein]
   enzyme:  (EC 2.3.1)
   note: natural substrates, generic, protein
   ids: MetaCyc RXN-12361
Gene names in square brackets are Swiss-Prot proteins with that EC number.